Phosphorylation of Activation Function-1 Regulates Proteasome-Dependent Nuclear Mobility and E6-Associated Protein Ubiquitin Ligase Recruitment to the Estrogen Receptor B
Phosphorylation of Activation Function-1 Regulates Proteasome-Dependent Nuclear Mobility and E6-Associated Protein Ubiquitin Ligase Recruitment to the Estrogen Receptor β. Nathalie Picard, et al. Mol Endocrinol.  February 1, 2008;22(2):317-330. PMC2346536, F9

A Proposed Model for the Role of AF-1 in the Response of ERβ to Erk ActivationActivation of Erk in cells promotes ERβ phosphorylation at the AF-1 domain which mediates a favored recruitment of transcriptional coactivators SRC-1 and CBP, and subsequent transactivation ( ). The phosphorylation of AF-1 also promotes the recruitment of the E3 ubiquitin ligase E6-AP to ERβ which results in receptor ubiquitination, transcriptional repression, clustering into inactive nuclear compartments, and degradation by the ubiquitin-proteasome system. This activation-degradation pathway is highly dependent upon the phosphorylation of the AF-1 domain of ERβ at distinct sites and does not require the presence of hormone, thereby providing an exclusive and functional role for the AF-1 to integrate receptor activity and turnover to kinase signaling pathways.

Automatic matches of the figure's words to Homo sapiens gene names (unchecked): EFNA5, OPN1LW, NCOA1, MAPK3, ESR2, MAPK1
